MIR135B (microRNA 135b)
Signalling relations curated in SPIKE. Organism: Homo sapiens.

- Downstream: MIR135B inhibits (-) APC. Luciferase activity assay [Nagel 2008, PMID 18632633]